Reaction: Putrescine <-> pool (SABIO-RK)

Mammalia: enzyme. Source: Mathematical modeling of polyamine metabolism in mammals (PMID 16709566).
  - Putrescine => pool